DCAF5: innate immunity interactions
Curated in InnateDB. Organism: Homo sapiens.

- DCAF5 interacts with CUL4A (physical association). affinity chromatography technology, PMID 16964240; affinity chromatography technology, PMID 21145461; anti tag coimmunoprecipitation, epithelial cell, embryonic kidney cell line, PMID 21145461